Staphylococcus aureus N315 (BioModels MODEL2007150001): Arginine and proline metabolism
Organism: Staphylococcus aureus
49 reactions and 25 genes.
The model assigns no subsystems; reactions are grouped by the KEGG pathway of their KEGG reaction, so a group may be only a fragment of its pathway.

reaction | equation | compartment | EC | gene rule | PMID
R05050: N4-Acetylaminobutanal:NAD+ oxidoreductase | N4-Acetylaminobutanal + NAD+ + H2O ⇌ 4-Acetamidobutanoate + NADH + H+ | cytosol | 1.2.1.3 | SA0162 or SA1736 or SA1924 | -
R00562: N2-(D-1-carboxyethyl)-L-arginine:NADP+ oxidoreductase | D-Octopine + NAD+ + H2O ⇌ L-Arginine + Pyruvate + NADH + H+ | cytosol | 1.5.1.11 | - | -
R00557: L-Arginine,NADPH:oxygen oxidoreductase (nitric-oxide-forming) | L-Arginine + Oxygen + NADPH ⇌ Nitric oxide + L-Citrulline + NADP+ | cytosol | 1.14.13.39 | - | -
R00111: N-(omega)-Hydroxyarginine,NADPH:oxygen oxidoreductase(nitric-oxide-forming) | NADPH + 2 N(omega)-Hydroxyarginine + Oxygen + H+ ⇌ NADP+ + 2 Nitric oxide + 2 L-Citrulline | cytosol | 1.14.13.39 | - | -
R01398: Carbamoyl-phosphate:L-ornithine carbamoyltransferase | Carbamoyl phosphate + L-Ornithine ⇌ Orthophosphate + L-Citrulline | cytosol | 2.1.3.3 | SA1012 or SA2427 | -
R00552: L-Arginine iminohydrolase | L-Arginine + H2O ⇌ L-Citrulline + Ammonia | cytosol | 3.5.3.6 | SA2428 | -
R01954: L-Citrulline:L-aspartate ligase (AMP-forming) | ATP + L-Citrulline + L-Aspartate ⇌ AMP + Diphosphate + N-(L-Arginino)succinate | cytosol | 6.3.4.5 | SA0822 | -
R01086: N-(L-Argininosuccinate) arginie-lyase | N-(L-Arginino)succinate ⇌ Fumarate + L-Arginine | cytosol | 4.3.2.1 | SA0821 | -
R00558: L-Arginine,NADPH:oxygen oxidoreductase (nitric-oxide-forming) | L-Arginine + Oxygen + NADPH ⇌ N(omega)-Hydroxyarginine + NADP+ + H2O | cytosol | 1.14.13.39 | - | -
R00563: D-nopaline:NADP+ oxidoreductase (L-arginine-forming) | Nopaline + NADP+ + H2O ⇌ L-Arginine + 2-Oxoglutarate + NADPH + H+ | cytosol | 1.5.1.19 | - | -
R00243: L-Glutamate:NAD+ oxidoreductase (deaminating) | L-Glutamate + NAD+ + H2O ⇌ 2-Oxoglutarate + Ammonia + NADH + H+ | cytosol | 1.4.1.2, 1.4.1.3, 1.4.1.14 | SA0819 | -
R00667: L-Ornithine:2-oxo-acid aminotransferase | L-Ornithine + 2-Oxoglutarate ⇌ L-Glutamate 5-semialdehyde + L-Glutamate | cytosol | 2.6.1.13 | SA0179 or SA0818 | -
R00245: L-Glutamate 5-semialdehyde:NAD+ oxidoreductase | L-Glutamate 5-semialdehyde + NAD+ + H2O ⇌ L-Glutamate + NADH + H+ | cytosol | 1.2.1.88 | SA2341 | -
R00707: L-1-Pyrroline-5-carboxylate:NAD+ oxidoreductase | (S)-1-Pyrroline-5-carboxylate + NAD+ + 2 H2O ⇌ L-Glutamate + NADH + H+ | cytosol | 1.2.1.88 | SA2341 | -
R00708: L-1-Pyrroline-5-carboxylate:NAD+ oxidoreductase | (S)-1-Pyrroline-5-carboxylate + NADP+ + 2 H2O ⇌ L-Glutamate + NADPH + H+ | cytosol | 1.2.1.88 | SA2341 | -
R00259: Acetyl-CoA:L-glutamate N-acetyltransferase | Acetyl-CoA + L-Glutamate ⇌ CoA + N-Acetyl-L-glutamate | cytosol | 2.3.1.1 | SA0177 | -
R02649: ATP:N-acetyl-L-glutamate 5-phosphotransferase | ATP + N-Acetyl-L-glutamate ⇌ ADP + N-Acetyl-L-glutamate 5-phosphate | cytosol | 2.7.2.8 | SA0176 | -
R03443: N-Acetyl-L-glutamate-5-semialdehyde:NADP+ 5-oxidoreductase | N-Acetyl-L-glutamate 5-semialdehyde + Orthophosphate + NADP+ ⇌ N-Acetyl-L-glutamate 5-phosphate + NADPH + H+ | cytosol | 1.2.1.38 | SA0178 | -
R02282: N2-Acetyl-L-ornithine:L-glutamate N-acetyltransferase | N-Acetylornithine + L-Glutamate ⇌ L-Ornithine + N-Acetyl-L-glutamate | cytosol | 2.3.1.35 | SA0177 | -
R00669: N2-Acetyl-L-ornithine amidohydrolase | N-Acetylornithine + H2O ⇌ Acetate + L-Ornithine | cytosol | 3.5.1.14, 3.5.1.16 | - | -
R00551: L-Arginine amidinohydrolase | L-Arginine + H2O ⇌ L-Ornithine + Urea | cytosol | 3.5.3.1 | SA1968 | -
R00131: Urea amidohydrolase | Urea + H2O ⇌ CO2 + 2 Ammonia | cytosol | 3.5.1.5 | SA2082 or SA2083 or SA2084 | -
R05052: L-erythro-4-Hydroxyglutamate:2-oxoglutarate aminotransferase | L-erythro-4-Hydroxyglutamate + 2-Oxoglutarate ⇌ (4R)-4-Hydroxy-2-oxoglutarate + L-Glutamate | cytosol | 2.6.1.1, 2.6.1.23 | - | -
R00253: L-Glutamate:ammonia ligase (ADP-forming) | ATP + L-Glutamate + Ammonia ⇌ ADP + Orthophosphate + L-Glutamine | cytosol | 6.3.1.2 | SA1150 | -
R02283: N2-Acetyl-L-ornithine:2-oxoglutarate aminotransferase | N-Acetylornithine + 2-Oxoglutarate ⇌ N-Acetyl-L-glutamate 5-semialdehyde + L-Glutamate | cytosol | 2.6.1.11 | - | -
R05053: D-Aspartate:2-oxoglutarate aminotransferase | D-Aspartate + (4R)-4-Hydroxy-2-oxoglutarate ⇌ Oxaloacetate + L-erythro-4-Hydroxyglutamate | cytosol | 2.6.1.21 | SA1571 | -
R04444: L-1-Pyrroline-3-hydroxy-5-carboxylate:NAD+ oxidoreductase | L-1-Pyrroline-3-hydroxy-5-carboxylate + NAD+ + 2 H2O ⇌ L-erythro-4-Hydroxyglutamate + NADH + H+ | cytosol | 1.2.1.88 | SA2341 | -
R04445: L-1-Pyrroline-3-hydroxy-5-carboxylate:NADP+ oxidoreductase | L-1-Pyrroline-3-hydroxy-5-carboxylate + NADP+ + 2 H2O ⇌ L-erythro-4-Hydroxyglutamate + NADPH + H+ | cytosol | 1.2.1.88 | SA2341 | -
R05051: L-erythro-4-Hydroxyglutamate:NAD+ oxidoreductase | L-erythro-4-Hydroxyglutamate + NAD+ ⇌ L-4-Hydroxyglutamate semialdehyde + NADH + H2O | cytosol | 1.2.1.88 | SA2341 | -
R04443: L-1-Pyrroline-3-hydroxy-5-carboxylate spontaneous conversion to L-4-Hydroxyglutamate semialdehyde, mitochondrial | L-1-Pyrroline-3-hydroxy-5-carboxylate + H2O ⇌ L-4-Hydroxyglutamate semialdehyde | cytosol | - | - | -
R00554: ATP:L-arginine N-phosphotransferase | ATP + L-Arginine ⇌ ADP + L-Arginine phosphate | cytosol | 2.7.3.3 | - | -
R00566: L-Arginine carboxy-lyase | L-Arginine ⇌ Agmatine + CO2 | cytosol | 4.1.1.19 | - | -
R04446: rxn03073 | 1-Pyrroline-4-hydroxy-2-carboxylate + H2O ⇌ 2-Oxo-4-hydroxy-5-aminovalerate | cytosol | - | - | -
R04447: rxn03074 | 1-Pyrroline-4-hydroxy-2-carboxylate ⇌ Pyrrole-2-carboxylate + H2O | cytosol | - | - | -
R03291: trans-4-Hydroxy-L-proline:NAD+ 5-oxidoreductase | Hydroxyproline + NAD+ ⇌ L-1-Pyrroline-3-hydroxy-5-carboxylate + NADH + H+ | cytosol | 1.5.1.2 | SA1334 | -
R03293: trans-4-Hydroxy-L-proline:NADP+ 5-oxidoreductase | Hydroxyproline + NADP+ ⇌ L-1-Pyrroline-3-hydroxy-5-carboxylate + NADPH + H+ | cytosol | 1.5.1.2 | SA1334 | -
R03295: trans-4-Hydroxy-L-proline:NAD+ oxidoreductase | Hydroxyproline + Acceptor ⇌ L-1-Pyrroline-3-hydroxy-5-carboxylate + Reduced acceptor | cytosol | 1.5.5.3 | - | -
R01253: L-proline:(acceptor) oxidoreductase | L-Proline + Acceptor ⇌ (S)-1-Pyrroline-5-carboxylate + Reduced acceptor | cytosol | 1.5.5.2 | SA1585 | -
R01915: Spermidine:(acceptor) oxidoreductase | Spermidine + Acceptor + H2O ⇌ 1,3-Diaminopropane + 4-Aminobutyraldehyde + Reduced acceptor | cytosol | 1.5.99.6 | - | -
R01986: 4-Aminobutyraldehyde:NAD+ oxidoreductase | 4-Aminobutyraldehyde + NADP+ + H2O ⇌ 4-Aminobutanoate + NADPH | cytosol | 1.2.1.3 | SA0162 or SA1736 or SA1924 | -
R02549: 4-aminobutanal:NAD+ 1-oxidoreductase | 4-Aminobutyraldehyde + NAD+ + H2O ⇌ 4-Aminobutanoate + NADH + H+ | cytosol | 1.2.1.3, 1.2.1.19, 1.2.1.- | SA0162 or SA1736 or SA1924 | -
R01992: alpha-Aminobutyryl histidine hydrolase | Homocarnosine + H2O ⇌ 4-Aminobutanoate + L-Histidine | cytosol | 3.4.13.18, 3.4.13.20 | - | -
R01914: Spermidine:(acceptor) oxidoreductase | Spermidine + Oxygen + H2O ⇌ 1,3-Diaminopropane + 4-Aminobutyraldehyde + Hydrogen peroxide | cytosol | 1.5.3.14, 1.5.99.6 | - | -
R01248: L-Proline:NAD+ 5-oxidoreductase | L-Proline + NAD+ ⇌ (S)-1-Pyrroline-5-carboxylate + NADH + H+ | cytosol | 1.5.1.2 | SA1334 | -
R01251: L-Proline:NADP+ 5-oxidoreductase | L-Proline + NADP+ ⇌ (S)-1-Pyrroline-5-carboxylate + NADPH + H+ | cytosol | 1.5.1.2 | SA1334 | -
R00150: ATP:carbamate phosphotransferase | ATP + Ammonia + CO2 ⇌ ADP + Carbamoyl phosphate | cytosol | 2.7.2.2 | SA1013 or SA2425 | -
R00135: rxn05776 | H2O ⇌ L-Proline | cytosol | 3.4.11.5 | - | -
R01563: N-Carbamoylsarcosine amidohydrolase | N-Carbamoylsarcosine + H2O ⇌ Sarcosine + CO2 + Ammonia | cytosol | 3.5.1.59 | - | -
R04189: N2-succinyl-L-arginine iminohydrolase (decarboxylating) | N2-Succinyl-L-arginine + 2 H2O ⇌ N2-Succinyl-L-ornithine + CO2 + 2 Ammonia | cytosol | 3.5.3.23 | - | -

Genes: SA0178, SA0162, SA1736, SA1924, SA0819, SA2341, SA1334, SA1585, SA1012, SA2427, SA0177, SA0179, SA0818, SA1571, SA1013, SA2425, SA0176, SA2082, SA2083, SA2084, SA1968, SA2428, SA0821, SA1150, SA0822